MNXR195330: protein-serine/threonine phosphatase

Reaction: HFPQFSYSAS (MNXM1137618) + phosphate (MNXM9) = HFPQFpSYSAS (MNXM1137619) + H2O (WATER)
Not balanced or not checked.
EC numbers: 3.1.3.16 (protein-serine/threonine phosphatase)

The same reaction in each source database:
- SABIO-RK 15974: H2O + HFPQFpSYSAS = Phosphate + HFPQFSYSAS
